# tesA (Thioesterase TesA, P9WQD5), Mycobacterium tuberculosis H37Rv

Lipid metabolism enzyme curated in SwissLipids (SLP:000001933). Curated reactions: 3.

1. acetyl ester + H2O => aliphatic alcohol + H+ + acetate (RHEA:12958)
2. H2O + valerate ester => valerate + aliphatic alcohol + H+ (RHEA:48437)
3. hexadecanoyl-CoA + H2O => CoA + hexadecanoate + H+ (RHEA:16646)